An enzyme

## Reaction
* 3beta-hydroxy-5beta-pregnane-20-one + NADP+ = 5beta-pregnan-3,20-dione + NADPH + H+

## Reactions in KEGG
* 3beta-Hydroxy-5beta-pregnane-20-one + NADP+ <=> 5beta-Pregnane-3,20-dione + NADPH + H+ (R06166)

## Substrates
* 3beta-hydroxy-5beta-pregnane-20-one; NADP+

## Products
* 5beta-pregnan-3,20-dione; NADPH; H+

The enzyme described above: 3beta-hydroxy-5beta-steroid dehydrogenase
EC 1.1.1.277
Class: Oxidoreductases > Acting on the CH-OH group of donors > With NAD+ or NADP+ as acceptor
Systematic name: 3beta-hydroxy-5beta-steroid:NADP+ 3-oxidoreductase
Also called: 3beta-hydroxysteroid 5beta-oxidoreductase; 3beta-hydroxysteroid 5beta-progesterone oxidoreductase

## History
* EC 1.1.1.277 created 2003

## References
* Stuhlemmer et al. Cardenolide formation and activity of pregnane-modifying enzymes in cell suspension cultures, shoot cultures and leaves of Digitalis lanata. Plant Physiol 34:85-91 (1996)
* Seitz et al. Enzymes in cardenolide-accumulating shoot cultures of Digitalis purpurea. Plant Cell 38:337-344 (1994)
* Lindemann et al. Biosynthesis of pregnane derivatives in somatic embryos of Digitalis lanata. Phytochemistry 46:507-513 (1997)
